Lewis b antigen
KEGG glycan G00263
Also called: IV2Fuc,III4Fuc-Lc4-Cer; (Gal)1 (GlcNAc)1 (LFuc)2

Properties
* Mass: 675.6
* Composition: (Gal)1 (GlcNAc)1 (LFuc)2

Pathways
* Epithelial cell signaling in Helicobacter pylori infection (map05120)

Classification
* Blood groups and carbohydrate antigens [br08110.html] > Lewis blood group
* Glycan epitopes [br08111.html]
* Cancer-associated carbohydrates [br08441.html] > Lewis / Cad antigen

Cross-references
* CCSD
* :
* 609
* 632
* 2591
* 2592
* 3668
* 3680
* 4592
* 7764
* 8905
* 8910
* 9264
* 9271
* 10750
* 11664
* 11676
* 14314
* 14327
* 14797
* 14806
* 14879
* 15227
* 15506
* 16399
* 17270
* 19154
* 19267
* 20260
* 23720
* 28540
* 28558
* 28576
* 28582
* 28593
* 29559
* 30018
* 32809
* 32873
* 33527
* 33967
* 34482
* 34674
* 34708
* 34788
* 34798
* 34846
* 34943
* 34978
* 34982
* 35040
* 36257
* 36813
* 36882
* 36920
* 36940
* 37264
* 37379
* 38015
* 38098
* 42685
* 42871
* 42932
* 43457
* 43743
* 44219
* 44373
* 44517
* 44523
* 44893
* 45125
* 45859
* 45894
* 45899
* 46189
* 46493
* 46559
* 47071
* 47858
* 48383
* 49348
* 49518
* 49584
* 49664
* 50531
* 50532
* GlyTouCan:
* G39211DH
* JCGGDB:
* JCGG-STR007978
